A0A1L1SV46
Organism: Mus musculus

Receptors in cell-cell communication lists:
A0A2I3BR72: listed by OmniPath ligrecextra; PMID 16713569, 16169070